PIK3CA mutation
KEGG variant 5290v3, Homo sapiens
Type: Gain of function
Gene: PIK3CA  phosphatidylinositol-4,5-bisphosphate 3-kinase catalytic subunit alpha

Variations:
mutations; OmimVar: 171834

Networks:
PI3K signaling (nt06530)

Diseases:
Cerebral cavernous malformation (H00534)
Cowden syndrome (H01222)
Congenital lipomatous overgrowth, vascular malformations, and epidermal nevi (H01912)
Megalencephaly-capillary malformation syndrome (H02153)
CLAPO syndrome (H02297)
Epidermal nevus (H02627)
Macrodactyly (H02647)

References:
Canaud G et al. A review of mechanisms of disease across PIK3CA-related disorders with vascular manifestations. Orphanet J Rare Dis 16:306 (2021) doi:10.1186/s13023-021-01929-8
Keppler-Noreuil KM et al. Somatic overgrowth disorders of the PI3K/AKT/mTOR pathway & therapeutic strategies. Am J Med Genet C Semin Med Genet 172:402-421 (2016) doi:10.1002/ajmg.c.31531
